# heat shock protein beta-11
KEGG ortholog K19369
Symbol: HSPB11

Functional classification:
- KEGG Orthology (KO) > Brite Hierarchies > Protein families: genetic information processing > Chaperones and folding catalysts
- KEGG Orthology (KO) > Brite Hierarchies > Protein families: signaling and cellular processes > Cilium and associated proteins
- Chaperones and folding catalysts > Heat shock proteins > HSP20
- Cilium and associated proteins > Primary cilia and associated proteins > Intraflagellar transport (IFT) complex B1

Genes in model organisms:
- Homo sapiens (human): IFT25
- Mus musculus (house mouse): Ift25
- Rattus norvegicus (rat): Ift25
- Danio rerio (zebrafish): hspb11

References:
- Bellyei S et al. Preventing apoptotic cell death by a novel small heat shock protein. Eur J Cell Biol 86:161-71 (2007) doi:10.1016/j.ejcb.2006.12.004
